NUDCD3 (NudC domain containing 3)
Signalling relations curated in SPIKE. Organism: Homo sapiens.

Upstream: ATM regulates (effect not stated) NUDCD3 by phosphorylation [Matsuoka 2007, PMID 17525332]
Interacts with: UBE2I (IP) [PMID 16189514, 16713569]; KLHDC10 (IP) [PMID 20562859]